SR1001
Homo sapiens, Comparative Toxicogenomics Database, MeSH C558809

SR1001 results in decreased expression of mRNA:
- CHUK, SPP1 (PMID 28238834)

SR1001 results in increased expression of mRNA:
- HSPA8 (PMID 28238834)

Interactions in context:
- SR1001 binds to and results in decreased activity of RORA protein (PMID 28238834)
